GTF2B: innate immunity interactions
Curated in InnateDB. Organism: Homo sapiens.

- VDR physically associates with GTF2B (physical association). fluorescence technology, PMID 15249124
- VdR physically associates with GTF2B (physical association). pull down, PMID 12529369
- VdR physically associates with GTF2B (physical association). two hybrid, PMID 12529369